RHEA:21572: 3-hydroxy-2-methylquinolin-4-one 2,4-dioxygenase

Enzyme classification: EC 1.13.11.48, 3-hydroxy-2-methylquinolin-4-one 2,4-dioxygenase
Equation: 3-hydroxy-2-methyl-1H-quinolin-4-one + O2 = N-acetylanthranilate + CO + H(+)
Left side:
- 3-hydroxy-2-methyl-1H-quinolin-4-one [3-hydroxy-2-methylquinolin-4(1H)-one]: CHEBI:29216; formula C10H9NO2, charge 0; SMILES Cc1[nH]c2ccccc2c(=O)c1O
- O2 [dioxygen]: CHEBI:15379; formula O2, charge 0; SMILES O=O
Right side:
- N-acetylanthranilate: CHEBI:16803; formula C9H8NO3, charge -1; SMILES CC(=O)Nc1ccccc1C(=O)[O-]
- CO [carbon monoxide]: CHEBI:17245; formula CO, charge 0; SMILES [C-]#[O+]
- H(+) [hydron]: CHEBI:15378; formula H, charge 1; SMILES [H+]
Reaction SMILES (left to right): CC1=C(O)C(=O)C2=CC=CC=C2N1.O=O>>CC(=O)NC1=C(C(=O)[O-])C=CC=C1.[C-]#[O+].[H+]
Status: approved, chemically balanced.
Gene Ontology function: GO:0050586 3-hydroxy-2-methylquinolin-4-one 2,4-dioxygenase activity
Cross-references: MetaCyc 1.13.11.48-RXN; KEGG R05720

Enzymes curated in Swiss-Prot (1 proteins, 1 organisms):
- Paenarthrobacter nitroguajacolicus (Arthrobacter nitroguajacolicus): hod, 1H-3-hydroxy-4-oxoquinaldine 2,4-dioxygenase (O31266; experimental; PMID:10746195, PMID:15533053, PMID:16187153, PMID:20080731)

Literature: PMID:20080731, PMID:8856057, PMID:16187153, PMID:10482514, PMID:10746195, PMID:15533053
